Mechanisms of crosstalk between autophagy and double-strand break repair

Organism: Plasmodium falciparum 3D7
Source: Malaria Parasite Metabolic Pathways (MPMP)

Proteins in the map:
- CHK1 (EC 2.7.11.1): PF3D7_1454300 (snf1-related serine/threonine protein kinase kin)
- FLNA: PF3D7_0614100 (filamin domain-containing protein, putative)
- H2A: PF3D7_0617800 (histone H2A)
- p62: PF3D7_0323600 (bsd domain-containing protein, putative)
- RAD51: PF3D7_0816800 (meiotic recombination protein DMC1, putative)
- RNF168: PF3D7_1123300 (RING zinc finger protein, putative)
- Ub: PF3D7_0815700 (apicoplast ubiquitin-like protein aubl); PF3D7_0922100 (ubiquitin-like protein, putative); PF3D7_1132000 (ubiquitin-like protein, putative); PF3D7_1314800 (ubiquitin-like protein, putative)

Category: Genetic Information Processing > Replication
